MNXR199118: (3R)-3-[(carboxylmethyl)amino]fatty acid,2-oxoglutarate:oxygen oxidoreductase (isonitrile-forming)

Reaction: 2 2-oxoglutarate (MNXM1368744) + (3R)-3-[(Carboxylmethyl)amino]fatty acid (MNXM1562528) + 2 O2 (MNXM735438) = 3 CO2 (MNXM13) + (3R)-3-Isocyanyl-fatty acid (MNXM1562530) + 2 succinate (MNXM25) + 2 H2O (WATER)
Not balanced or not checked.
Compounds:
- 2-oxoglutarate (MNXM1368744; chebi:16810), C5H4O5, charge -2, SMILES O=C([O-])CCC(=O)C(=O)[O-]
- (3R)-3-[(Carboxylmethyl)amino]fatty acid (MNXM1562528; keggC:C22516), C5H8NO4*, charge 0, SMILES [*][C@H](CC(=O)O)NCC(=O)O
- O2 (MNXM735438; chebi:15379), O2, charge 0, SMILES O=O
- CO2 (MNXM13; chebi:16526), CO2, charge 0, SMILES O=C=O
- (3R)-3-Isocyanyl-fatty acid (MNXM1562530; keggC:C22518), C4H4NO2*, charge 0, SMILES [*][C@H](CC(=O)O)[N+]#[C-]
- succinate (MNXM25; chebi:30031), C4H4O4, charge -2, SMILES O=C([O-])CCC(=O)[O-]
- H2O (WATER; mnx:WATER), H2O, charge 0, SMILES [H]O[H]
EC numbers: 1.14.11.78 ((R)-3-[(carboxymethyl)amino]fatty acid dioxygenase/decarboxylase)

The same reaction in each source database:
- KEGG R13014 ((3R)-3-[(carboxylmethyl)amino]fatty acid,2-oxoglutarate:oxygen oxidoreductase (isonitrile-forming)): (3R)-3-[(Carboxylmethyl)amino]fatty acid + 2 2-Oxoglutarate + 2 Oxygen <=> (3R)-3-Isocyanyl-fatty acid + 2 Succinate + 3 CO2 + 2 H2O
